Eif6: innate immunity interactions
Curated in InnateDB. Organism: Mus musculus.

Eed physically associates with Eif6 (physical association). coimmunoprecipitation, stem cell, embryo, PMID 24457600